# Aflatoxin biosynthesis
KEGG reference pathway map00254
Class: Metabolism > Biosynthesis of other secondary metabolites

[Aflatoxin biosynthesis, malonyl-CoA => aflatoxin B1 (module M00937)]
1) Malonyl-CoA => Norsolorinic acid anthrone. Reaction R10239: 7 Malonyl-CoA + Hexanoyl-[acp] <=> 7 CoA + Norsolorinic acid anthrone + Acyl-carrier protein + 7 CO2 + 2 H2O [EC 2.3.1.221]. Catalysed by noranthrone synthase (PKSA, K15316).
2) Norsolorinic acid anthrone => Norsolorinic acid. Reaction R10224: Norsolorinic acid anthrone + Oxygen <=> Norsolorinic acid + H2O [EC 1.13.12.20]. Catalysed by noranthrone monooxygenase (HYPC, K17643).
3) Norsolorinic acid => (1'S)-Averantin. Reaction R10309: (1'S)-Averantin + NADP+ <=> Norsolorinic acid + NADPH + H+ [EC 1.1.1.349]. Catalysed by norsolorinic acid ketoreductase (AFLD, NOR-1, K17644).
4) (1'S)-Averantin => (1'S,5'S)-5'-Hydroxyaverantin. Reaction R10317: (1'S)-Averantin + [Reduced NADPH---hemoprotein reductase] + Oxygen <=> (1'S,5'S)-5'-Hydroxyaverantin + [Oxidized NADPH---hemoprotein reductase] + H2O [EC 1.14.14.116, 1.14.13.174]. Catalysed by averantin hydroxylase (AVNA, CYP60A1, K17645).
5) (1'S,5'S)-5'-Hydroxyaverantin => 5'-Oxoaverantin. Reaction R10310: (1'S,5'S)-5'-Hydroxyaverantin + NAD+ <=> 5'-Oxoaverantin + NADH + H+ [EC 1.1.1.352]. Catalysed by 5'-hydroxyaverantin dehydrogenase (ADHA, K17652).
6) From the product of step 3: (1'S)-Averantin => (1'S,5'R)-5'-Hydroxyaverantin. Reaction R10318: (1'S)-Averantin + [Reduced NADPH---hemoprotein reductase] + Oxygen <=> (1'S,5'R)-5'-Hydroxyaverantin + [Oxidized NADPH---hemoprotein reductase] + H2O [EC 1.14.14.116, 1.14.13.174]. Catalysed by averantin hydroxylase (AVNA, CYP60A1, K17645).
7) (1'S,5'R)-5'-Hydroxyaverantin => 5'-Oxoaverantin. Reaction R10311: (1'S,5'R)-5'-Hydroxyaverantin + NAD+ <=> 5'-Oxoaverantin + NADH + H+ [EC 1.1.1.352]. Catalysed by 5'-hydroxyaverantin dehydrogenase (ADHA, K17652).
8) 5'-Oxoaverantin => (1'S,5'S)-Averufin. Reaction R10475: 5'-Oxoaverantin <=> (1'S,5'S)-Averufin + H2O [EC 4.2.1.142]. Catalysed by 5'-oxoaverantin cyclase / versicolorin B synthase (VBS, K17646).
9) (1'S,5'S)-Averufin => 1'-Hydroxyversicolorone. Reaction R10476: (1'S,5'S)-Averufin + NADPH + H+ + Oxygen <=> 1'-Hydroxyversicolorone + NADP+ + H2O. Catalysed by averufin monooxygenase (STCB, CYP62A1, K24440).
10) 1'-Hydroxyversicolorone => Versiconal hemiacetal acetate. Reaction R10477: 1'-Hydroxyversicolorone + NADPH + H+ + Oxygen <=> Versiconal hemiacetal acetate + NADP+ + H2O. Catalysed by hydroxyversicolorone monooxygenase (STCW, K24855).
11) Versiconal hemiacetal acetate => Versiconal. Reaction R10401: Versiconal hemiacetal acetate + H2O <=> Versiconal + Acetate [EC 3.1.1.94]. Catalysed by versiconal hemiacetal acetate esterase (ESTA, K17648).
12) Versiconal => Versicolorin B. Reaction R10402: Versiconal <=> Versicolorin B + H2O [EC 4.2.1.143]. Catalysed by 5'-oxoaverantin cyclase / versicolorin B synthase (VBS, K17646).
13) Versicolorin B => Versicolorin A. Reaction R10479: Versicolorin B + Oxygen + NADPH + H+ <=> Versicolorin A + NADP+ + 2 H2O. Catalysed by versicolorin B desaturase (STCL, CYP60B1, K24439).
14) Reaction R10481: Versicolorin A <=> 6-Demethylsterigmatocystin. Catalysed by sterigmatocystin biosynthesis cytochrome P450 monooxygenase (AFLN, STCS, K24438); NADPH-dependent reductase (AFLM, K24856); oxidoreductase AflX (AFLX, K24857); oxidoreductase AflY (AFLY, K24858).
15) 6-Demethylsterigmatocystin => Sterigmatocystin. Reaction R03112: S-Adenosyl-L-methionine + 6-Demethylsterigmatocystin <=> S-Adenosyl-L-homocysteine + Sterigmatocystin [EC 2.1.1.109]. Catalysed by demethylsterigmatocystin 6-O-methyltransferase (OMTB, dmtA, K17649).
16) Sterigmatocystin => O-Methylsterigmatocystin. Reaction R03111: S-Adenosyl-L-methionine + Sterigmatocystin <=> S-Adenosyl-L-homocysteine + O-Methylsterigmatocystin [EC 2.1.1.110]. Catalysed by sterigmatocystin 8-O-methyltransferase (OMTA, K17650).
17) O-Methylsterigmatocystin => Aflatoxin B1. Reaction R10319: O-Methylsterigmatocystin + 2 [Reduced NADPH---hemoprotein reductase] + 2 Oxygen <=> Aflatoxin B1 + 2 [Oxidized NADPH---hemoprotein reductase] + H2O + Methanol + CO2 [EC 1.14.14.117, 1.14.13.175]. Catalysed by aflatoxin B synthase (ORDA, CYP64A, K17651).

[Further reactions]
* Reaction R10480: Versicolorin B <=> Dihydrodemethylsterigmatocystin. Catalysed by sterigmatocystin biosynthesis cytochrome P450 monooxygenase (AFLN, STCS, K24438); NADPH-dependent reductase (AFLM, K24856); oxidoreductase AflX (AFLX, K24857); oxidoreductase AflY (AFLY, K24858).
* Dihydrodemethylsterigmatocystin => Dihydrosterigmatocystin. Reaction R10403: S-Adenosyl-L-methionine + Dihydrodemethylsterigmatocystin <=> S-Adenosyl-L-homocysteine + Dihydrosterigmatocystin [EC 2.1.1.109]. Catalysed by demethylsterigmatocystin 6-O-methyltransferase (OMTB, dmtA, K17649).
* Dihydrosterigmatocystin => Dihydro-O-methylsterigmatocystin. Reaction R10307: S-Adenosyl-L-methionine + Dihydrosterigmatocystin <=> S-Adenosyl-L-homocysteine + Dihydro-O-methylsterigmatocystin [EC 2.1.1.110]. Catalysed by sterigmatocystin 8-O-methyltransferase (OMTA, K17650).
* Dihydro-O-methylsterigmatocystin => Aflatoxin B2. Reaction R10320: Dihydro-O-methylsterigmatocystin + 2 [Reduced NADPH---hemoprotein reductase] + 2 Oxygen <=> Aflatoxin B2 + 2 [Oxidized NADPH---hemoprotein reductase] + H2O + Methanol + CO2 [EC 1.14.14.117, 1.14.13.175]. Catalysed by aflatoxin B synthase (ORDA, CYP64A, K17651).
* Reaction R10482: Dihydro-O-methylsterigmatocystin <=> Aflatoxin G2.
* Reaction R10483: O-Methylsterigmatocystin <=> Aflatoxin G1.
* Acetyl-CoA => Malonyl-CoA. Reaction R00742: ATP + Acetyl-CoA + HCO3- <=> ADP + Orthophosphate + Malonyl-CoA [EC 6.4.1.2]. Catalysed by acetyl-CoA carboxylase / biotin carboxylase 2 (ACACB, K01946); acetyl-CoA carboxylase / biotin carboxylase 1 (ACACA, K11262). Genes: human ACACB, ACACA; budding yeast HFA1, ACC1; Arabidopsis ACC1, ACC2.
* Versicolorone <=> 1'-Hydroxyversicolorone. Reaction R09756: Versicolorone + NADP+ <=> 1'-Hydroxyversicolorone + NADPH + H+ [EC 1.1.1.353]. Catalysed by versiconal hemiacetal acetate reductase (VRDA, K17647).
* Versicolorone => Versiconol acetate. Reaction R10478: Versicolorone + NADPH + H+ + Oxygen <=> Versiconol acetate + NADP+ + H2O. Catalysed by hydroxyversicolorone monooxygenase (STCW, K24855).
* Versiconol acetate => Versiconol. Reaction R10398: Versiconol acetate + H2O <=> Versiconol + Acetate [EC 3.1.1.94]. Catalysed by versiconal hemiacetal acetate esterase (ESTA, K17648).
* Versiconol <=> Versiconal. Reaction R10400: Versiconol + NADP+ <=> Versiconal + NADPH + H+ [EC 1.1.1.353]. Catalysed by versiconal hemiacetal acetate reductase (VRDA, K17647).
* Versiconol acetate <=> Versiconal hemiacetal acetate. Reaction R10399: Versiconol acetate + NADP+ <=> Versiconal hemiacetal acetate + NADPH + H+ [EC 1.1.1.353]. Catalysed by versiconal hemiacetal acetate reductase (VRDA, K17647).

[Modules]
* Aflatoxin biosynthesis, malonyl-CoA => aflatoxin B1 (M00937)

[Cross-references]
* GO: 0045122

[References]
* Yu J. Current understanding on aflatoxin biosynthesis and future perspective in reducing aflatoxin contamination. Toxins (Basel) 4:1024-57 (2012) doi:10.3390/toxins4111024
* Yabe K and Nakajima H. Enzyme reactions and genes in aflatoxin biosynthesis. Appl Microbiol Biotechnol 64:745-55 (2004) doi:10.1007/s00253-004-1566-x
* Ehrlich KC. Predicted roles of the uncharacterized clustered genes in aflatoxin biosynthesis. Toxins (Basel) 1:37-58 (2009) doi:10.3390/toxins1010037
* Korman TP et al. Structure and function of an iterative polyketide synthase thioesterase domain catalyzing Claisen cyclization in aflatoxin biosynthesis. Proc Natl Acad Sci U S A 107:6246-51 (2010) doi:10.1073/pnas.0913531107
* Sakuno E et al. Aspergillus parasiticus cyclase catalyzes two dehydration steps in aflatoxin biosynthesis. Appl Environ Microbiol 71:2999-3006 (2005) doi:10.1128/AEM.71.6.2999-3006.2005
* Shima Y et al. Participation in aflatoxin biosynthesis by a reductase enzyme encoded by vrdA gene outside the aflatoxin gene cluster. Fungal Genet Biol 46:221-31 (2009) doi:10.1016/j.fgb.2008.12.005
* PubMed ids linked to this entry: 15022028, 15932995, 19211038, 20332208, 22069531, 23202305
